MNXR146119: 1-(5-phospho-D-ribosyl)-AMP 1,6-hydrolase

Reaction: 1-(5-phospho-beta-D-ribosyl)-5-[(5-phospho-beta-D-ribosylamino)methylideneamino]imidazole-4-carboxamide = 1-(5-phospho-beta-D-ribosyl)-5'-AMP + H2O
Mass and charge balanced.
Compounds:
- 1-(5-phospho-beta-D-ribosyl)-5-[(5-phospho-beta-D-ribosylamino)methylideneamino]imidazole-4-carboxamide (MNXM1397; chebi:58435), C15H21N5O15P2, charge -4, SMILES NC(=O)C1=C(/N=C/N[C@@H]2O[C@H](COP(=O)([O-])[O-])[C@@H](O)[C@H]2O)N([C@@H]2O[C@H](COP(=O)([O-])[O-])[C@@H](O)[C@H]2O)C=N1
- 1-(5-phospho-beta-D-ribosyl)-5'-AMP (MNXM729422; chebi:59457), C15H19N5O14P2, charge -4, SMILES N=C1C2=C(N=CN1[C@@H]1O[C@H](COP(=O)([O-])[O-])[C@@H](O)[C@H]1O)N([C@@H]1O[C@H](COP(=O)([O-])[O-])[C@@H](O)[C@H]1O)C=N2
- H2O (WATER; mnx:WATER), H2O, charge 0, SMILES [H]O[H]
EC numbers: 3.5.4.19 (phosphoribosyl-AMP cyclohydrolase)

The same reaction in each source database:
- KEGG R04037 (1-(5-phospho-D-ribosyl)-AMP 1,6-hydrolase): Phosphoribosyl-AMP + H2O <=> 5-(5-Phospho-D-ribosylaminoformimino)-1-(5-phosphoribosyl)-imidazole-4-carboxamide
- MetaCyc HISTCYCLOHYD-RXN: 1-(5-phospho-beta-D-ribosyl)-AMP + H2O => 1-(5-phospho-beta-D-ribosyl)-5-[(5-phosphoribosylamino)methylideneamino]imidazole-4-carboxamide
- Rhea 20049: 1-(5-phospho-beta-D-ribosyl)-5'-AMP + H2O = 1-(5-phospho-beta-D-ribosyl)-5-[(5-phospho-beta-D-ribosylamino)methylideneamino]imidazole-4-carboxamide
- ModelSEED rxn02835 (1-(5-phospho-D-ribosyl)-AMP 1,6-hydrolase; PRAMP-cyclohydrolase; R04037; phosphoribosyl-AMP cyclohydrolase; phosphoribosyladenosine monophosphate cyclohydrolase): H2O + Phosphoribosyl-AMP = phosphoribosylformiminoaicar-phosphate
- ModelSEED rxn19893 (phosphoribosyladenosine monophosphate cyclohydrolase; 1-(5-phospho-D-ribosyl)-AMP 1,6-hydrolase; HISTCYCLOHYD-RXN.d; PRAMP-cyclohydrolase; phosphoribosyl-AMP cyclohydrolase): H2O + Phosphoribosyl-AMP = phosphoribosylformiminoaicar-phosphate
- ModelSEED rxn30697 (HISTCYCLOHYD-RXN; 1-(5-phospho-D-ribosyl)-AMP 1,6-hydrolase; PRAMP-cyclohydrolase; phosphoribosyl-AMP cyclohydrolase; phosphoribosyladenosine monophosphate cyclohydrolase; reac_416): H2O + Phosphoribosyl-AMP = phosphoribosylformiminoaicar-phosphate
